A compound

Properties
- Formula: C19H24O3
- Exact mass: 300.1725
- Mol weight: 300.39

Reactions
- 11beta-Hydroxyandrost-4-ene-3,17-dione + NADP+ <=> this compound + NADPH + H+ (R04758, EC 1.1.1.146)

Pathways
- Steroid hormone biosynthesis (map00140)
- Metabolic pathways (map01100)

Classification
- Compounds with biological roles > Steroids > 19-Carbon atoms > Androstane derivatives

The compound described above: Adrenosterone
KEGG compound C05285
Also called: Androst-4-ene-3,11,17-trione

Cross-references
- CAS: 382-45-6
- PubChem: 7672
- ChEBI: 2495
- J-GLOBAL: J5.714B
